Pathway figure: In vitro evidence for the involvement of H2S pathway in the effect of clodronate during inflammatory response
Paper: In vitro evidence for the involvement of H2S pathway in the effect of clodronate during inflammatory response. Rosangela Montanaro, et al. Sci Rep. 2021;11:14811. PMC8292495, F6

Caption: Schematic view of clodronate effect on TNF-α induced inflammation through modulation of H2S pathway.
